Caption: . Proposed biosynthetic pathway of 3-epi-α-amyrin and its precursors.
Paper: Chemical, molecular and structural studies of Boswellia species: β-Boswellic Aldehyde and 3-epi-11β-Dihydroxy BA as precursors in biosynthesis of boswellic acids. Ahmed Al-Harrasi, et al. PLoS One. 2018;13(6):e0198666. PMC6005567, F4
Pathway figure: Chemical, molecular and structural studies of Boswellia species: Beta-Boswellic Aldehyde and 3-epi-11Beta-Dihydroxy BA as precursors in biosynthesis of boswellic acids
